Pathway figure: Autophagy-mediated neuroprotective effects by resveratrol
Paper: Resveratrol as a Natural Autophagy Regulator for Prevention and Treatment of Alzheimer’s Disease. Xianjuan Kou, et al. Nutrients. 2017 Sep;9(9):927. PMC5622687, F1
Candidate Homo sapiens genes, from OCR of the figure and alias matching: PRKAB2, PRKAB1, PRKAG2, PRKAA1, PRKAA2, MTOR, PRKAG1, PRKAG3, SIRT1

Caption: Autophagy-mediated neuroprotective effects by resveratrol. On the one hand, resveratrol can activate SIRT1 and deacetylate histone acetylases through AMPK/SIRT1 signal pathway. On the other hand, resveratrol can directly activate autophagy and exert neuroprotective effect by regulating mTOR signal pathway.
